Pathway figure: Identifications of novel mechanisms in breast cancer cells involving duct-like multicellular spheroid formation after exposure to the Random Positioning Machine
Paper: Identifications of novel mechanisms in breast cancer cells involving duct-like multicellular spheroid formation after exposure to the Random Positioning Machine. Sascha Kopp, et al. Sci Rep. 2016;6:26887. PMC4882535, F5
Possible Homo sapiens genes, matched automatically to the figure's text: CXCL8, VEGFA, LAMA3, LCN2, COL4A5, FN1, PARD6A, EZR, PARD3, ACTB, RDX, MSN, PRKCI, PRKCA, RHOA, CASP9, CASP3, MAPK3, PGR, TUBB1

Caption: The green arrows indicate activating and the red one inhibiting effects. The interaction network was built up using Elsevier Pathway Studio v.11.
